Reaction: C100 Medium chain length phenyl Polyhydroxyalkanoate [side 1] = C100 Medium chain length phenyl Polyhydroxyalkanoate [side 2]
Mass and charge balanced. Transport between compartments.
Compounds:
- C100 Medium chain length phenyl Polyhydroxyalkanoate (MNXM1092035; biggM:C100pPHA)

The same reaction in each source database:
- BiGG: C100 Medium chain length phenyl Polyhydroxyalkanoate [model boundary] = C100 Medium chain length phenyl Polyhydroxyalkanoate [cytosol]

Names: C100pPHA demand

Source identifiers: BiGG DM_C100pPHA_c
MetaNetX MNXR155865
